Possible Homo sapiens genes, matched automatically to the figure's text: PLCG1, RHOA, MST1, ARHGAP29, PLD2, PLD1, LATS2, LATS1
Possible Mus musculus genes, matched automatically to the figure's text: Plcg1, Rhoa, Mst1, Arhgap29, Pld2, Pld1, Lats2, Lats1

Caption: Signaling pathway by which stiffness regulates YAP/TAZ. RAP2 is a key intracellular mechanotransducer that relays extracellular mechanical signals for transcriptional regulation through the Hippo pathway. Extracellular matrix stiffness acts via RAP2 and its downstream Hippo kinase cascade to modulate a YAP/TAZ-mediated mechanoresponsive transcriptome. YAP/TAZ, yes-associated protein/transcriptional coactivator with PDZ-binding motif; RAP2, Ras-related protein 2; PL, phospholipase; ARHGAP29, rho GTPase activating protein 29; LATS, large tumor suppressor kinase, PIP2, Phosphatidylinositol 4,5-bisphosphate; PA, phosphatidic acid; PDZGEF1/2, PDZ-guanine nucleotide exchange factor 1/2; MST1/2, macrophage stimulating 1/2; M4K4/6/7 (MAP4K4, MAP4K6, MAP4K7), Mitogen-activated protein kinase kinase kinase kinase 4/6/7.
Paper: Regulation and mechanism of YAP/TAZ in the mechanical microenvironment of stem cells. Ying Li, et al. Mol Med Rep. 2021 Jul;24(1):506. PMC8134874, F3
Pathway figure: Regulation and mechanism of YAP/TAZ in the mechanical microenvironment of stem cells
